Analogue 3 also showed potent antiproliferative activity against the highly invasive non-small-cell lung cancer cell line CL1-5 with an ED50 value of 0.11 μM
Antitumor Agents 283. Further Elaboration of Desmosdumotin C Analogs as Potent Antitumor Agents: Activation of Spindle Assembly Checkpoint as Possible Mode of Action. Kyoko Nakagawa-Goto, et al. Bioorg Med Chem. ;19(5):1816-1822. PMC3064560, Figure 3

Analogue 3 also showed potent antiproliferative activity against the highly invasive non-small-cell lung cancer cell line CL1-5 with an ED50 value of 0.11 μM. To determine which genes were differentially expressed upon CL1-5 treatment with analogue 3, the genome-wide mRNA expression profiles of 3-treated cells and control cells were determined using Affymetrix human genome U133 plus 2.0 GeneChip according to the Manufacturer's protocols (Santa Clara, CA, http://www.affymetrix.com) by the Microarray Core Facility of National Research Program for Genomic Medicine of National Science Council in Taiwan as previously described. This Affymetrix GeneChip contains 54,675 probe sets to analyze the expression levels of 47,400 transcripts and variants, including 38,500 well-characterized human genes. GeneChips from the hybridization experiments were read by the Affymetrix GeneChip scanner 3000 7G, and raw data were processed using GC-RMA algorithm. The raw data were then analyzed by GeneSpring GX software version 11.01. 2.5 × 105 CL1-5 cells were treated for 24 h with 3 at a concentration of 0.05 μg/mL, and then total RNA was extracted by TRI zol (Life Technologies, Gaithersburg, MD) RNA from non-treated CL1-5 cells was used as a control. A total of 2,838 genes showed at least two-fold changes in expression levels between the CL1-5 treated with 3 and CL1-5 DMSO control. Analogue 3 up-regulated the expression of 1,112 genes and down-regulate 1,726 genes. The differentially expressed genes were analyzed for GeneGo canonical pathway maps by using MetaCore Analytical Suite (GeneGo Inc., St Joseph, MI). The top ten pathways involved in analog 3 affected genes were shown in . Seven pathways are cell cycle-related pathways and three are DNA damage-related. For example, in the spindle assembly checkpoint (SAC) or chromosome segregation pathway, the genes altered by the treatment with 3 encoded mitotic kinases (e.g., CDK1-cyclin B, Aurora A, Aurora B, and NEK2A), SAC proteins (e.g., MAD1, MAD2, securin, and separase), and motor proteins (e.g., dynein1, dynein activator complex dynactin, and KNSL1) (). The cyclin dependent kinase, Aurora kinases, and NEK2A kinases are critical for mitotic progression, through phosphorylation of their numerous substrates. NEK2A or Aurora kinases are required for spindle formation at the onset of mitosis or chromosome segregation and cytokinesis, respectively. The SAC proteins, such as MAD2, activate spindle checkpoint and inhibit securin degradation, until all chromosomes are aligned at the metaphase plate. When chromosomes are aligned correctly, the E3 ubiquitin ligase anaphase-promoting complex/cyclosome (APC/C) inhibitor MAD2 is dissociated from the APC/C and removed from the attached kinetochore by dynein. Subsequently, APC/C is activated by CDC20 or CDH1. APC/C-CDC20 or -CDH1 recognizes substrates such as cyclins, NEK2A, and securin or Aurora kinases and cyclins, respectively. At the onset of anaphase, the separase inhibitor securin is poly-ubiquitinated by activated APC/C followed by digestion by the proteasome. Subsequently, activated separase cleaves thecohesin complex, resulting in separation of the sister chromatids. All of these proteins are expressed in a cell cycle-dependent manner. In our oligonucleotide microarray studies, genes encoding these proteins were up-regulated by the treatment with 3. The up-regulation of MAD2L1 transcript was confirmed by semi-quantitative RT-PCR (). Therefore, we assume that 3 may modulate SAC and chromosome separation, and conclude that 3 induces cell cycle arrest mainly in the G2/M-phase. Because oligonucleotide microarray data are quite complicated and can be contradictory, we will need to conduct additional experiments, such as real-time qPCR, to verify our results.

Text mining of the figure suggests these Homo sapiens genes: NEK2, CDK1, SMC3, KIF11, RAD21, PTTG1, TNFSF14, KIF22, ZW10, RCC1, RAN, CSE1L, TPX2
